Pentose phosphate pathway in Shewanella frigidimarina (strain NCIMB 400)

Class: Carbohydrate degradation

Sub-pathway: D-ribose 5-phosphate from D-ribulose 5-phosphate (non-oxidative stage)
Step 1 of 1: Ribose-5-phosphate isomerase A, gene rpiA (Sfri_0848), UniProt Q086W4, EC 5.3.1.6
  aldehydo-D-ribose 5-phosphate = D-ribulose 5-phosphate [RHEA:14657]
  Evidence for the pathway: by sequence model

Sub-pathway: D-glyceraldehyde 3-phosphate and beta-D-fructose 6-phosphate from D-ribose 5-phosphate and D-xylulose 5-phosphate (non-oxidative stage)
Step 2 of 3: Transaldolase, gene tal (Sfri_2900), UniProt Q07Z25, EC 2.2.1.2
  D-sedoheptulose 7-phosphate + D-glyceraldehyde 3-phosphate = D-erythrose 4-phosphate + beta-D-fructose 6-phosphate [RHEA:17053]
  Location: Cytoplasm
  Evidence for the pathway: by sequence model
